Organism: Canis lupus familiaris
Source: CORUM
Purification: pull down
Reference: PMID 14653998

Subunits (7):
- CRB3 (crumbs cell polarity complex component 3): Protein crumbs homolog 3
- PALS1 (protein associated with LIN7 1, MAGUK p55 family member): Membrane palmitoylated protein 5
- PARD3 (par-3 family cell polarity regulator): Par-3 family cell polarity regulator
- PARD6A (par-6 family cell polarity regulator alpha): Par-6 family cell polarity regulator alpha
- PATJ (PATJ crumbs cell polarity complex component): PATJ, crumbs cell polarity complex component
- PRKCI (protein kinase C iota): Protein kinase C
- YWHAZ (tyrosine 3-monooxygenase/tryptophan 5-monooxygenase activation protein zeta): Uncharacterized protein

Complex: PALS1-PATJ-CRB3-PAR3-PAR6-aPKC-14-3-3 zeta complex
The authors previously demonstrated that the PALS1/PATJ/CRB3 and Par3/Par6/aPKC complexes interact via PALS1-Par6 binding. Component Par6 was not shown in the pull down experiment. Immobilized CRB3 carboxy-terminal peptides were used for precipitation. The authors suggest that Par3 phosphorylation and subsequent 14-3-3 binding is a crucial mechanism that regulates the function of the Par3/Par6/aPKC complex. Since CRB3 from dog were not available in the UniProt database at the time of annotation, the orthologous protein from mouse was used.
Functions: anisotropic cell growth; axis specification; cell-cell junction assembly; cell junction
